PITX1
Type: protein
Organism: Homo sapiens
Identifier: P78337
Protein name: Pituitary homeobox 1

Curated causal relations that act on it:
EGR1 (Early growth response protein 1) up-regulates the activity of PITX1 by binding.
  Evidence (PMID 19106114; Mus musculus): GNRH1 induces expression of early growth response 1 (EGR1), which interacts with steroidogenic factor 1 (SF1) and paired-like homeodomain transcription factor 1 (PITX1) to regulate Lhb promoter activity.

ABL1 (Tyrosine-protein kinase ABL1) up-regulates the activity of PITX1 by phosphorylation.
  Evidence (PMID 20563669; Homo sapiens): Notably, c-Abl controls augmentation of Pitx1 at the post-transcriptional level. Overexpression of c-Abl induces tyrosine phosphorylation of Pitx1, either directly or indirectly.

DUX4 (Double homeobox protein 4) increases the expression of PITX1 by transcriptional regulation.
  Evidence (PMID 17984056; Mus musculus): DUX4, a candidate gene of facioscapulohumeral muscular dystrophy, encodes a transcriptional activator of PITX1

PTPN1 (Tyrosine-protein phosphatase non-receptor type 1) destabilizes PITX1 by dephosphorylation at Tyr179 (EDVYAAGySYNNWAA), Tyr160 (LDLCKGGyVPQFSGL).
  Evidence (PMID 27752061; Homo sapiens): PTP1B dephosphorylates PITX-1 at Y160, 175 and Y179. Through directly dephosphorylating PITX-1 at Y160, Y175 and Y179, PTP1B promoted proteasomal degradation of PITX-1, thus leaded in downregulating p120RasGAP and CRC cell survival.